Curated chemical-gene interactions, Comparative Toxicogenomics Database
Organism: Bos taurus

The compound results in increased activity of protein:
- GPX1 (PMID 19770487)

Compound: Probucol (MeSH D011341)
